Ortholog: sarcoplasmic/endoplasmic reticulum calcium ATPase regulator DWORF
KEGG ortholog K26466
Symbol: STRIT1

[Genes in model organisms]
Homo sapiens (human): STRIT1
